Mir182: innate immunity interactions
Curated in InnateDB. Organism: Mus musculus.

Foxo1 interacts with Mir182 (transcriptional regulation; Mir182 rna, Foxo1 rna). enzymatic study, naive T cell, spleen, PMID 20935646